SynGO synapse annotation of Sgta
Organism: Rattus norvegicus
Type: Gene Ontology causal activity model
Rationale: The paper describes that SGT-alpha binds to the synaptic vesicle protein CSP alpha. This is evidenced by robust yeast two hybrid data and recombinant protein binding studies. CSP-alpha is shown to simultaneously bind SGT-alpha and its other Hsc70 binding partner, thus forming a trimeric complex. In vitro studies show that the trimeric complex synergizes the ATPase and refolding activity of Hsc70. This is based on measurements of the ATPase activity of the trimeric complex and the refolding of a model substrate firefly luciferase. Comparing these activities imparted by individual or pairwise mixes of the components highlights the synergistic activity of the trimeric complex. The important evidence in terms of the synaptic localization is that the pool of the largely cytoplasmic SGT-alpha that is bound to synaptic vesicles is lost when these organelles are made from CSP alpha knockout mouse. These observations are critically dependent on a SGT-alpha antibody whose specificity is defined by a lack of immunoreactivity in pre-immune sera.. Experimental description: The papers clones the rat cDNA for the SGT-alpha and performs the protein interactions with Rat cDNA. There are several protein interaction and in vitro assays based on recombinant proteins expressed form Rat cDNA. However the best evidence for a direct synaptic localization directing function is from CSP-alpha knock out tissue. Evidence from materials and methods: e.g. Full length DNAs for rat CSP1 and Hsc70; Yeast strain L40.......was sequentially transfected with bait..........and a rat brain cDNA library.

Annotated activities:
1. activity of Sgta [PMID 11580898]
   occurs in: extrinsic component of synaptic vesicle membrane (part of brain) [PMID 11580898]

Gene products: Sgta